MNXR148887: N-acetyllactosaminide beta-1,6-N-acetylglucosaminyltransferase

Reaction: UDP + G00174 = Paragloboside + UDP-N-acetyl-D-glucosamine
Not balanced or not checked.
EC numbers: 2.4.1.150 (N-acetyllactosaminide beta-1,6-N-acetylglucosaminyltransferase)

The same reaction in each source database:
- KEGG R06013: UDP-N-acetyl-D-glucosamine + Paragloboside <=> UDP + G00174
